Emerging role of protein modification in inflammatory bowel disease
Emerging role of protein modification in inflammatory bowel disease. Gaoying WANG, et al. J Zhejiang Univ Sci B. 2022 Mar 15;23(3):173-188. PMC8913920, F5

Roles of PTMs in the occurrence of IBD. O-Glycosylation and acetylation inhibit the destruction of the intestinal epithelial barrier and reduce the invasion of bacteria. N-Glycosylation exhibits the opposite effect. In addition to causing apoptosis mediated by the caspase 3 cascade, the most important role of neddylation is to activate the NF-‍‍κB signaling pathway and promote the expression of IL-1β. ROR-γt undergoes sumoylation, which is combined with acetylation, helps IL-17 bind to HDAC2, and inhibits the expression of IL-17 and other inflammatory factors. PTM: post-translational modification; IBD: inflammatory bowel disease; NF-‍κB: nuclear factor-κB; IL: interleukin; ROR-‍γt: retinoic acid receptor (RAR)‍-related orphan receptor-γt; HDAC2: histone deacetylase 2; IgG: immunoglobulin G; K18: keratin 18; Th17: T helper 17; HIF-1: hypoxia inducible factor-1; TLR-4: Toll-like receptor-4; TGF-β: transforming growth factor-‍β; IκB: inhibitor of NF-‍‍κB; MAPK: mitogen-activated protein kinase; PI3K: phosphoinositide 3-kinase; AKT: protein kinase B.

Automatic matches of the figure's words to Homo sapiens gene names (unchecked): AIMP2, HDAC6, KRT18, CASP1, CASP2, CASP4, CASP5, CASP6, CASP8, CASP9, CASP10, CASP12, CASP14, CASP3, CASP7, H1-0, H1-1, H1-2, H1-3, H1-4, H1-5, H1-6, H1-7, H1-8, H1-10, H2AB1, H2AJ, H2AZ2, H2AX, MACROH2A1, MACROH2A2, H2AZ1, H2AC1, H2AC6, H2AC7, H2AC12, H2AC14, H2AC21, H2AC20, H2AC25, H2BC1, H2BC3, H2BC5, H2BC9, H2BC11, H2BC12, H2BC13, H2BC14, H2BC15, H2BC17, H2BC18, H2BC19P, H2BC20P, H2BC21, H2BC26, H2BC12L, H2BW2, H2BW1, H3-4, H3-5, H4C7, SETD2, NFKB1, TGFB1, TGFB2, TGFB3, IL18, TLR4, MAPK1, MAPK3, MAPK11, MAPK12, MAPK13, MAPK14, MAPK8, MAPK9, MAPK10, CRK, GRAP2, AHSA1, POLDIP2, IL17A, HDAC2, AKT1, AKT2, AKT3, PIK3CA, PIK3CB, PIK3CD, PIK3CG, PIK3R3, PIK3R4, PIK3R5, PIK3R6, PIK3R1, PIK3R2
